Organism: Homo sapiens

Regulation collected from pathway and interaction resources:
- [this gene product] ([this gene product]) acts on [this gene product] [DEPOD, HINT, HPRD; PMID 11158333, 10338209, 15978577, 31924785, 32355037, 10777529]
- INSR (Insulin receptor) activates or inhibits [this gene product] [Adhesome, HPRD, PhosphoPoint, Wang; PMID 10592173, 11158333, 1321126, 15588985]
- IRS1 (Insulin receptor substrate 1) inhibits [this gene product] [Adhesome, HPRD; PMID 10592173, 10660596, 8732688, 15588985]
- LRFN5 (Leucine-rich repeat and fibronectin type-III domain-containing protein 5) activates [this gene product] [CellChatDB, CellPhoneDB, ICELLNET, SIGNOR, Wojtowicz2020; PMID 23916315, 29674953, 32822567, 27225731]
- PPFIA1 (Liprin-alpha-1) activates [this gene product] [Adhesome, BioGRID, HINT, HPRD, Lit-BM-17, SIGNOR, SPIKE, Wang; PMID 7796809, 8524829, 9624153, 16713569]
- BCAR1 (Breast cancer anti-estrogen resistance protein 1) inhibits [this gene product] [Adhesome, HPRD; PMID 10320483, 10822386, 15588985]
- LRFN4 (Leucine-rich repeat and fibronectin type-III domain-containing protein 4) acts on [this gene product] [CellChatDB, CellPhoneDB, ICELLNET, Wojtowicz2020; PMID 23916315, 29674953, 32822567]
- LRRC4B (Leucine-rich repeat-containing protein 4B) activates [this gene product] [Baccin2019, CellChatDB, CellPhoneDB, Cellinker, KEGG, Wojtowicz2020, connectomeDB2020; PMID 32589946, 19252495, 23345436]
- CDH1 (Cadherin-1) acts on [this gene product] [CellTalkDB, Cellinker, Fantom5, HPRD, InnateDB, Ramilowski2015, iTALK; PMID 12095414, 10187801]
- FYN (Tyrosine-protein kinase Fyn) activates (majority of sources) or inhibits [this gene product] [Adhesome, HPRD, HPRD-phos, PhosphoPoint, PhosphoSite, SIGNOR, Wang, iPTMnet; PMID 12496362, 18854310]
- IL1RAP (Interleukin-1 receptor accessory protein) acts on [this gene product] [CellPhoneDB, ICELLNET, Wojtowicz2020; PMID 32822567, 35922511]
- LRRC4C (Leucine-rich repeat-containing protein 4C) acts on [this gene product] [CellChatDB, CellPhoneDB; PMID 23916315, 29674953]
- ADAM17 (Disintegrin and metalloproteinase domain-containing protein 17) inhibits [this gene product] [SPIKE; PMID 16478662]
- AXL (Tyrosine-protein kinase receptor UFO) acts on [this gene product] [Cellinker, Wojtowicz2020; PMID 32822567]
- IL1RAPL1 (Interleukin-1 receptor accessory protein-like 1) acts on [this gene product] [connectomeDB2020; PMID 23345436]
- LCK (Tyrosine-protein kinase Lck) acts on [this gene product] [HPRD, PhosphoPoint; PMID 12496362]
- LRFN1 (Leucine-rich repeat and fibronectin type III domain-containing protein 1) acts on [this gene product] [ICELLNET, Wojtowicz2020; PMID 32822567]
- LRFN2 (Leucine-rich repeat and fibronectin type-III domain-containing protein 2) acts on [this gene product] [ICELLNET; PMID 32822567]
- MARCHF9 (E3 ubiquitin-protein ligase MARCHF9) inhibits [this gene product] [SIGNOR; PMID 19457934]
- NID1 (Nidogen-1) activates [this gene product] [CellTalkDB, EMBRACE, Fantom5, HPMR, Ramilowski2015, Wang, connectomeDB2020, iTALK; PMID 9647658]
- NTRK3 (NT-3 growth factor receptor) acts on [this gene product] [connectomeDB2020; PMID 23345436]
- OMG (Oligodendrocyte-myelin glycoprotein) acts on [this gene product] [ICELLNET; PMID 36178190]
- TRIO (Triple functional domain protein) acts on [this gene product] [Adhesome, BioGRID, HPRD, PhosphoPoint, Wang; PMID 8643598]
- Signalling regulators without a cited paper, each acts on [this gene product]: RET [PhosphoPoint]
- AR (Androgen receptor) regulates transcription of [this gene product] [HTRIdb; PMID 20610535]
- PPARA (Peroxisome proliferator-activated receptor alpha) induces transcription of [this gene product] [ExTRI, NTNU.Curated; PMID 12790802]
- TP53 (Cellular tumor antigen p53) regulates transcription of [this gene product] [PAZAR, ReMap, DoRothEA confidence B; PMID 21394211]
- Transcription factors without a cited paper, each regulates transcription of [this gene product]: MYC [ReMap, RegNetwork, TRED, DoRothEA confidence B]
- hsa-miR-24-3p targets the mRNA of [this gene product] [miRTarBase; PMID 23418360]
- Phosphorylation at Tyr1852 by FYN [HPRD, KEA; PMID 12496362]
- Phosphorylation at Tyr1861 by FYN [HPRD, KEA; PMID 12496362]
- Binding partners, no direction known: CAV1 [Adhesome, HPRD, SPIKE; PMID 12176037]; JUP [HINT, HPRD, InnateDB; PMID 10187801, 9245795]; PPFIA2 [HPRD, Lit-BM-17; PMID 9624153]; PRPF40A [HPRD, SPIKE; PMID 15231748, 16713569]; PTPRA [Adhesome, HPRD; PMID 10777529]; SKIL [HPRD, SPIKE; PMID 15231748]

Intercellular roles and location: adhesion, cell adhesion, cell surface, cell surface ligand, extracellular, intracellular, matrix adhesion, plasma membrane, plasma membrane transmembrane, receptor, receptor regulator, transmembrane, transmembrane predicted
NetPath pathways: Brain-derived neurotrophic factor (BDNF); Epidermal growth factor receptor (EGFR)
SignaLink pathways: Receptor tyrosine kinase

Target: PTPRF
Identifier: P10586
Protein name: Receptor-type tyrosine-protein phosphatase F